# msrA to msrB operon

Organism: Bacillus subtilis 168
Source: SubtiWiki

Genes in order:
1. msrA (BSU_21690): peptide methionine sulfoxide reductase
2. msrB (BSU_21680): peptide methionine sulfoxide reductase

Sigma factor: sigA
Activated by: spx
